MNXR118989: reaction in the MetaNetX namespace

Reaction: papaverine + a reduced two electron carrier = dihydropapaverine + Acceptor
Not balanced or not checked.

The same reaction in each source database:
- MetaCyc RXN-14873: dihydropapaverine + an oxidized electron carrier => papaverine + a reduced two electron carrier
- ModelSEED rxn45434: Acceptor + dihydropapaverine = Papaverine + Donor-H2
